Reaction catalysed:
- butachlor + 2 reduced [2Fe-2S]-[ferredoxin] + O2 + 2 H(+) = butyl formate + N-(2,6-diethylphenyl)-2-chloroacetamide + 2 oxidized [2Fe-2S]-[ferredoxin] + H2O
Rhea reactions: butachlor + 2 reduced [2Fe-2S]-[ferredoxin] + O2 + 2 H(+) = butyl formate + N-(2,6-diethylphenyl)-2-chloroacetamide + 2 oxidized [2Fe-2S]-[ferredoxin] + H2O (RHEA:52204)
Cofactors recorded on its proteins: [2Fe-2S] cluster (1)

Swiss-Prot proteins (1 in 1 organisms):
- Rhizorhabdus wittichii (strain DC-6 / KACC 16600) (Sphingomonas wittichii): cndA (A0A059WLZ7)

This is EC 1.14.15.23, chloroacetanilide N-alkylformylase.
Class: Oxidoreductases (EC 1.-.-.-) > Acting on paired donors, with incorporation or reduction of molecular oxygen. The oxygen incorporated need not be derived from O2 (EC 1.14.-.-) > With reduced iron-sulfur protein as one donor, and incorporation of one atom of oxygen (EC 1.14.15.-)
Comments:
- The enzyme, characterized from the bacterium Sphingomonas sp. DC-6, initiates the degradation of several chloroacetanilide herbicides, including alachlor, acetochlor, and butachlor.
- The enzyme is a Rieske non-heme iron oxygenase, and requires a ferredoxin and EC 1.18.1.3 for activity.
